Candidate Homo sapiens genes, from OCR of the figure and alias matching: CYP19A1

Caption: Carminic acid biosynthesis. Proposed biosynthetic pathway for formation of carminic acid and the required enzymatic steps. Formation of flavokermesic acid anthrone can theoretically be achieved via either a one-step (left) or two-step (right) process.
Paper: Heterologous production of the widely used natural food colorant carminic acid in Aspergillus nidulans. Rasmus J. N. Frandsen, et al. Sci Rep. 2018;8:12853. PMC6110711, F1
Pathway figure: Carminic acid biosynthesis
